metribuzin
Cavia porcellus, Comparative Toxicogenomics Database, MeSH C009235

Metribuzin results in decreased expression of protein:
- ALB (PMID 2938375)

Metribuzin affects the expression of protein:
- GOT1 (PMID 2938375)
